A lipid-related gene of Danio rerio (LIPID MAPS Proteome Database).

Cofactor: Note=Heme group. {ECO:0000256 PIRNR:PIRNR000047, ECO:0000256 PIRSR:PIRSR000047-1};
Similarity: Belongs to the cytochrome P450 family.
Subcellular Location: Endoplasmic reticulum membrane .
GO function: heme binding (IEA); iron ion binding (IEA); monooxygenase activity (IEA); oxidoreductase activity, acting on paired donors, with incorporation or reduction of molecular oxygen (IEA); prostaglandin-I synthase activity (IEA)
GO component: endoplasmic reticulum membrane (IEA)
Domains: Cytochrome P450; Cytochrome P450, E-class, group IV; Cytochrome P450, cholesterol 7-alpha-monooxygenase-type

This is ptgis, prostaglandin I2 (prostacyclin) synthase (Danio rerio).